Organism: Mus musculus

Receptors in cell-cell communication lists:
1. Itga8+Itgb1: listed by CellChatDB v2; [this ligand] signalling; ecm-receptor; KEGG: mmu04512

Ligand: Npnt+Fras1+Frem1